Pathway: protoheme biosynthesis
Organism: Bacillus thuringiensis (strain Al Hakam)

Class: Porphyrin-containing compound metabolism

Member: Coproheme decarboxylase, gene chdC (BALH_4887), UniProt A0RLH0, EC 1.3.98.5
  Fe-coproporphyrin III + 2 H2O2 + 2 H(+) => heme b + 2 CO2 + 4 H2O [RHEA:56516]
  Fe-coproporphyrin III + H2O2 + H(+) => harderoheme III + CO2 + 2 H2O [RHEA:57940]
  harderoheme III + H2O2 + H(+) => heme b + CO2 + 2 H2O [RHEA:57944]
  Cofactors: Fe-coproporphyrin III
  Function: Involved in coproporphyrin-dependent heme b biosynthesis. Catalyzes the decarboxylation of Fe-coproporphyrin III (coproheme) to heme b (protoheme IX), the last step of the pathway. The reaction occurs in a stepwise manner with a three-propionate intermediate.
  Evidence for the pathway: by sequence model
